A compound

Properties
- Formula: C5H6O4
- Exact mass: 130.0266
- Mol weight: 130.10

Reactions
- (R)-2-Methylmalate <=> this compound + H2O (R03896, EC 4.2.1.35)
- this compound + H2O <=> D-threo-3-Methylmalate (R03897)
- this compound + H2O <=> D-erythro-3-Methylmalate (R03898, EC 4.2.1.35)

Pathways
- Valine, leucine and isoleucine biosynthesis (map00290)
- C5-Branched dibasic acid metabolism (map00660)
- Metabolic pathways (map01100)
- 2-Oxocarboxylic acid metabolism (map01210)

Modules
- Isoleucine biosynthesis, pyruvate => 2-oxobutanoate (M00535)

Classification
- Lipids > FA  Fatty acyls > FA01 Fatty Acids and Conjugates > FA0117 Dicarboxylic acids

This compound is 2-Methylmaleate.
KEGG compound C02226
Also called: Citraconate; Citraconic acid; Methylmaleic acid

Cross-references
- CAS: 498-23-7
- PubChem: 5291
- LIPIDMAPS: LMFA01170099
- PDB-CCD: CIZ[PDBj]
- NIKKAJI: J6.106I
